AMPD1 (Homo sapiens): relations recorded in Comparative Toxicogenomics Database

AMPD1 is affected by (-)-epigallocatechin 3-gallate [PMID 22079256]; aflatoxin B1 [PMID 22100608]; aristolochic acid A [PMID 33212167]; benzo[a]pyrene [PMID 27901495]; cadmium atom [PMID 24376830]; curcumin [PMID 36924976]; hypochlorous acid [PMID 36924976]; potassium chromate [PMID 22079256].